# The Phospholipase A (PlaA)/Accesory Protein (PlaS) (PlaAS) Family (TC 8.A.232)

Transporter Classification Database family. Class 8: Accessory Factors Involved in Transport; subclass 8.A: Auxiliary transport proteins.

The Phospholipase A (PlaA)/Accesory Protein (PlaS) (PlaAS) Family Phosphatase A1 accessory protein PlaS from Serratia marcescens controls cell membrane permeability, fluidity, hydrophobicity, and fatty acid composition in Escherichia coli BL21. Li et al. 2023 studied the impact of the accessory protein encoded by plaS from Serratia marcescens on PlaA activity in Escherichia coli. PlaS can enhance PlaA activity while concurrently exhibiting inhibitory effects on the growth of E. coli BL21. PlaS can heighten both the permeability of outer and inner cell membranes, leading to concomitant reductions in membrane fluidity and surface hydrophobicity. This phenomenon was validated through scanning electron microscopy (SEM) analysis, which highlights PlaS's capacity to compromise membrane integrity. Through a comparative transcriptomic sequencing approach, Li et al. 2023 identified four down-regulated genes (galM, ybhC, ldtC, and kdpB) alongside two up-regulated genes (rbsB and degP). These genes are intricately associated with processes such as cell membrane synthesis and modification, energy metabolism, and transmembrane transport. These investigations unveil the intricate gene-level mechanisms underpinning PlaS-mediated growth inhibition and membrane disruption.